Organism: Macrococcus caseolyticus JCSC5402
Source: RegPrecise 3
Regulator type: Transcription factor
Regulation mode: repressor
Size: 2 genes in 2 operons
Method: comparative genomics reconstruction; positions are relative to the first gene's start codon

Regulated operons:
Operon yciC
  Site: TAAAACGTAATGATTACGAATTG at -35 (score 6.4)
  yciC (MCCL_0991): Putative metal chaperone, involved in Zn homeostasis, GTPase of COG0523 family
Operon znuA
  Sites: CAATTCGTAATCATTACGTTTTA at -168 (score 6.4); TAAAACGTAACGATTACGAAATA at -35 (score 5.7)
  znuA (MCCL_0992): Zinc ABC transporter, periplasmic-binding protein ZnuA

Regulon: Zur regulon
Biological process: Zinc homeostasis
Effector: Zinc ion, (Zn2+)
Regulator family: FUR
Regulator locus tag: MCCL_1204
Regulog: Zur - Staphylococcaceae
